MOGAT3: pathway-derived functional interactions
Reactome functional interaction network. Organism: Homo sapiens.

MOGAT3 is acted on by [expression control] HNF4A.